Regulation of SREBPs by Sphingomyelin in Adipocytes via a Caveolin and Ras-ERK-MAPK-CREB Signaling Pathway.
Regulation of SREBPs by Sphingomyelin in Adipocytes via a Caveolin and Ras-ERK-MAPK-CREB Signaling Pathway. Nehman Makdissy, et al. PLoS One. 2015;10(7):e0133181. PMC4521865, F14

Illustration of how an SM-initiated signal transduction pathway leads to SREBP modulation. Two cell models of membrane SM enrichment were investigated in this report (1) by adding exogenous sphingomyelins in the culture medium of differentiated cells or (2) by inhibiting N-SMase with GW4869 or GSH. In turn, SM contents increase in membranes (caveolae). Membrane SM accumulation promotes a rigid state of the membrane and caveolin accumulation and regulates the Ras-Raf-ERK MAP kinase pathway, inhibiting SREBP-1. By inhibiting KSR, which is the putative target of ceramide, SM acts to amplify the signal provided to the Raf/ERK MAP kinase cascade. In turn, by affecting SREBP-1, SM induces SREBP-2. The increased levels of SREBP-2 are consistent with increased CHOL synthesis. In SM-enriched adipocytes, a higher amount of CHOL is required to maintain raft and caveolae assembly. Caveolin transports the neo-synthesized CHOL toward the cell surface, thus increasing the caveolin-2 levels in the plasma membrane. In SM-depleted cells, the opposite mechanism could be effective.
